Amino-acid N-acetyltransferase (N-acetylglutamate synthase, mitochondrial, nags, UniProt E7FCP8)

Organism: Danio rerio
EC: 2.3.1.1

Reactions catalysed:
Acetyl-CoA + L-Glutamic acid => Coenzyme A + N-Acetyl-L-glutamic acid

Function:
Plays a role in the regulation of ureagenesis by producing the essential cofactor N-acetylglutamate (NAG), thus modulating carbamoylphosphate synthase I (cps1) activity.